Plausible Prebiotic One‐Pot Synthesis of Orotate and Pyruvate Suggestive of Common Protometabolic Pathways
A Plausible Prebiotic One‐Pot Synthesis of Orotate and Pyruvate Suggestive of Common Protometabolic Pathways. Alyssa P. Clay, et al. Angew Chem Int Ed Engl. 2022 Mar 7;61(11):e202112572. PMC8885966, SF2

The reaction pathway from hydantoin and glyoxylate proceeds through the hydrolysis of 5‐carboxymethylidinehydantoin (II) to intermediate III. Attack of the liberated N3 on the carboxylate (C7) produces orotate. Tautomerization and hydrolysis of III yields pyruvate. The numbering system maintains consistency from hydantoin, and the blue color tracks the glyoxylate skeleton.
